Data on one enzyme class from the literature (BRENDA) (part 4 of 6)

Momeni, M.H.; Goedegebuur, F.; Hansson, H.; Karkehabadi, S.; Askarieh, G.; Mitchinson, C.; Larenas, E.A.; Stahlberg, J.; Sandgren, M. Expression, crystal structure and cellulase activity of the thermostable cellobiohydrolase Cel7A from the fungus Humicola grisea var. thermoidea (2014), Acta Crystallogr. Sect. D, 70, 2356-2366.
Organisms: [Humicola] grisea var. thermoidea
Substrates and products: 4-methylumbelliferyl-beta-D-lactoside + H2O -> 4-methylumbelliferol + D-lactose; cellulose + H2O -> cellobiose + ? (substrate acid-swollen cellulose); corn stover + H2O -> cellobiose + ?; pretreated corn stover + H2O -> ? (product: 14% conversion, 24 h, 65°C, best performance of the tested enzymes)
Thermal stability: 72.5 °C (melting temperature)
Crystal structure: protein lacking the C-terminal linker-CBM1 part, yielding crystals of space group P212121 with two protein molecules, chains A and B, in the asymmetric unit, to 1.8 A resolution. The catalytic triad consisting of Glu213 (nucleophile), Asp215 and Glu218 (acid/base), and the tryptophan platforms at subsites -7, -4, -2 and +1 are highly conserved; structure of catalytic module, 1.8 A resolution. The crystal structure of the enzyme reveals considerable flexibility of the active-site-defining loop regions
Application: degradation (comparison of the activity w ith Humicola jecorina Cel7A reveals a much higher hydrolytic rate for Humicola grisea Cel7A at both 65°C (4.8fold higher initial rate) and 38°C (3.3fold higher))

Tsai, L.C.; Amiraslanov, I.; Chen, H.R.; Chen, Y.W.; Lee, H.; Liang, P.H.; Liaw, Y.C. Structures of exoglucanase from Clostridium cellulovorans: cellotetraose binding and cleavage (2015), Acta Crystallogr. Sect. F, 71, 1264-1272.
Organisms: Clostridium cellulovorans
Crystal structure: crystal structures in complex with cellobiose, cellotetraose and triethylene glycol molecules. The product cellobiose occupies subsites +1 and +2 in the open active-site cleft of the enzyme-cellotetraose complex structure, and three triethylene glycol molecules and one pentaethylene glycol molecule are located at active-site subsites -2 to -6 in the structure of the ExgS-triethylene glycol complex. Glu50 acts as a proton donor and Asp222 plays a nucleophilic role

Malinowska, K.H.; Rind, T.; Verdorfer, T.; Gaub, H.E.; Nash, M.A. Quantifying synergy, thermostability, and targeting of cellulolytic enzymes and cellulosomes with polymerization-based amplification (2015), Anal. Chem., 87, 7133-7140.
Organisms: Trichoderma reesei
Application: analysis polymerization-based assay for determining the potency of cellulolytic enzyme formulations on pretreated biomass substrates by monitoring the autofluorescence of cellulose. The one-pot method is label-free, rapid, highly sensitive, and requires only a single pipetting step. Using model enzyme formulations derived from Trichoderma reesei, Trichoderma longibrachiatum, Talaromyces emersonii and recombinant bacterial minicellulosomes from Clostridium thermocellum, enzyme performance based on differences in thermostability, cellulose-binding domain targeting, and endo/exoglucanase synergy can be differentiated Trichoderma reesei

Kallioinen, A.; Puranen, T.; Siika-aho, M. Mixtures of thermostable enzymes show high performance in biomass saccharification (2014), Appl. Biochem. Biotechnol., 173, 1038-1056.
Organisms: Trichoderma reesei
Application: degradation (development of optimal enzyme mixtures of six Trichoderma reesei enzymes and five thermostable enzyme for the hydrolysis of hydrothermally pretreated wheat straw, alkaline oxidised sugar cane bagasse and steam-exploded bagasse by statistically designed experiments. The composition of optimal enzyme mixtures depends clearly on the substrate and on the enzyme system studied. The optimal enzyme mixture of thermostable enzymes is dominated by Cel7A and requires a relatively high amount of xylanase, whereas with Hypocrea jecorina enzymes, the high proportion of Cel7B appears to provide the required xylanase activity)

Hood, N.C.; Hood, K.R.; Woodard, S.L.; Devaiah, S.P.; Jeoh, T.; Wilken, L.; Nikolov, Z.; Egelkrout, E.; Howard, J.A.; Hood, E.E. Purification and characterization of recombinant Cel7A from maize seed (2014), Appl. Biochem. Biotechnol., 174, 2864-2874.
Organisms: Trichoderma reesei
Substrates and products: 4-methylumbelliferyl beta-D-cellobioside + H2O -> 4-methylumbelliferone + beta-D-cellobiose; pretreated corn stover + H2O -> cellobiose + ?; wood + H2O -> ?
Cloning: expression in Zea mays
Application: synthesis (recombinant enzyme expressed in Zea mays is glycosylated and 6 kDa smaller than the native fungal protein. The cellobiohydrolase performs as well as or better than its fungal counterpart in releasing sugars from complex substrates such as pretreated corn stover or wood)

Kostylev, M.; Wilson, D. A distinct model of synergism between a processive endocellulase (TfCel9A) and an exocellulase (TfCel48A) from Thermobifida fusca (2014), Appl. Environ. Microbiol., 80, 339-344.
Organisms: Thermobifida fusca
Function: physiological function (model of synergistic cooperation between endocellulase Cel9A and exocellulase Cel48a. Endocellulase Cel9A is most effective on fresh bacterial cellulose with a presumably uniform surface at the molecular level. Its processive activity likely erodes the surface and thus reduces its own activity. Cel48A is able to hydrolyze the Cel9A-modified substrate efficiently and replenish the uniform surface required by Cel9A, creating a feedback mechanism)

Hobdey, S.E.; Knott, B.C.; Haddad Momeni, M.; Taylor, L.E.; Borisova, A.S.; Podkaminer, K.K.; VanderWall, T.A.; Himmel, M.E.; Decker, S.R.; Beckham, G.T.; Stahlberg, J. Biochemical and structural characterization of two Dictyostelium cellobiohydrolases from the Amoebozoa kingdom reveal a high conservation between distant phylogenetic trees of life (2016), Appl. Environ. Microbiol., 82, 3395-3409.
Organisms: Dictyostelium discoideum, Dictyostelium purpureum
Substrates and products: 4-nitrophenyl beta-D-lactoside + H2O -> 4-nitrophenol + lactose [Dictyostelium discoideum, Dictyostelium purpureum]; avicel + H2O -> ? [Dictyostelium discoideum, Dictyostelium purpureum]; phosphoric acid-swollen cellulose + H2O -> ? [Dictyostelium discoideum, Dictyostelium purpureum]; pretreated corn stover + H2O -> ? [Dictyostelium discoideum, Dictyostelium purpureum]
Inhibitors (-): cellobiose [Dictyostelium discoideum, Dictyostelium purpureum]
Ki: 0.13 mM for cellobiose (pH 5.0, 45°C, recombinant protein carrying Hypocrea jecorina carbohydrate-binding module and linker) [Dictyostelium purpureum]; 0.295 mM for cellobiose (pH 5.0, 45°C, recombinant protein carrying Hypocrea jecorina carbohydrate-binding module and linker) [Dictyostelium discoideum]
KM: 3.4 mM for 4-nitrophenyl beta-D-lactoside (pH 5.0, 45°C, recombinant protein carrying Hypocrea jecorina carbohydrate-binding module and linker) [Dictyostelium discoideum, Dictyostelium purpureum]
kcat: 0.27 s-1 for 4-nitrophenyl beta-D-lactoside (pH 5.0, 45°C, recombinant protein carrying Hypocrea jecorina carbohydrate-binding module and linker) [Dictyostelium discoideum]; 0.51 s-1 for 4-nitrophenyl beta-D-lactoside (pH 5.0, 45°C, recombinant protein carrying Hypocrea jecorina carbohydrate-binding module and linker) [Dictyostelium purpureum]
Variants: protein natively consists of a catalytic domain and does not exhibit a carbohydrate-binding module. Upon addition of the family 1 Hypocrea jecorina Cel7A carbohydrate-binding module and linker to the C terminus of the Dictyostelium enzyme, the recombinant Cel7ACBM hydrolyzes avicel, pretreated corn stover, and phosphoric acid-swollen cellulose as efficiently as Hypocrea jecorina Cel7A when hydrolysis is compared at their temperature optima. The Ki of cellobiose is significantly higher for the Dictyostelium Cel7ACBM [Dictyostelium purpureum]; protein natively consists of a catalytic domain and does not exhibit a carbohydrate-binding module. Upon addition of the family 1 Hypocrea jecorina Cel7A carbohydrate-binding module and linker to the C terminus of the Dictyostelium enzymes, the recombinant Cel7ACBM hydrolyzes avicel, pretreated corn stover, and phosphoric acid-swollen cellulose as efficiently as Hypocrea jecorina Cel7A when hydrolysis is compared at their temperature optima. The Ki of cellobiose is significantly higher for the Dictyostelium Cel7ACBM [Dictyostelium discoideum]
pH optimum: 5 (recombinant protein carrying Hypocrea jecorina carbohydrate-binding module and linker) [Dictyostelium discoideum, Dictyostelium purpureum]
Temperature optimum: 45 °C (recombinant protein carrying Hypocrea jecorina carbohydrate-binding module and linker) [Dictyostelium discoideum]; 55 °C (recombinant protein carrying Hypocrea jecorina carbohydrate-binding module and linker) [Dictyostelium purpureum]
Thermal stability: 53 °C (melting temperature, recombinant protein carrying Hypocrea jecorina carbohydrate-binding module and linker) [Dictyostelium discoideum, Dictyostelium purpureum]
Crystal structure: to 1.8 A resolution. Protein natively consists of a catalytic domain and does not exhibit a carbohydrate-binding module. Structure is homologous to those of other GH7 CBHs with an enclosed active-site tunnel [Dictyostelium purpureum]; to 2.1 A resolution. Protein natively consists of a catalytic domain and does not exhibit a carbohydrate-binding module. Strucutre is homologous to those of other GH7 CBHs with an enclosed active-site tunnel [Dictyostelium discoideum]

Woon, J.; Mackeen, M.; Mahadi, N.; Illias, R.; Abdul Murad, A.; Abu Bakar, F. Expression and characterization of a cellobiohydrolase (CBH7B) from the thermophilic fungus Thielavia terrestris in Pichia pastoris (2016), Biotechnol. Appl. Biochem., 63, 690-698.
Organisms: Thermothielavioides terrestris, Thermothielavioides terrestris ATCC 38088
Substrates and products: 4-methylumbelliferyl beta-D-cellobioside + H2O -> 4-methylumbelliferol + cellobiose [Thermothielavioides terrestris, Thermothielavioides terrestris ATCC 38088]; no substrate: avicel [Thermothielavioides terrestris, Thermothielavioides terrestris ATCC 38088]
Inhibitors (-): cellobiose (competitive) [Thermothielavioides terrestris]; Cu2+ (1 and 10 mM, more than 70% inhibition) [Thermothielavioides terrestris]; EDTA (1mM, 40% inhibition) [Thermothielavioides terrestris]; Fe2+ (1 and 10 mM, more than 70% inhibition) [Thermothielavioides terrestris]; sodium dodecylsulfate (1%, 53% inhibition) [Thermothielavioides terrestris]; Urea (0.1 M, 55% inhibition) [Thermothielavioides terrestris]; Zn2+ (1 and 10 mM, more than 70% inhibition) [Thermothielavioides terrestris]
Ki: 0.185 mM for cellobiose (pH 5.0, 55°C) [Thermothielavioides terrestris]
KM: 0.28 mM for 4-methylumbelliferyl beta-D-cellobioside (pH 5.0, 55°C) [Thermothielavioides terrestris]
kcat: 0.35 s-1 for 4-methylumbelliferyl beta-D-cellobioside (pH 5.0, 55°C) [Thermothielavioides terrestris]
Localisation: extracellular [Thermothielavioides terrestris]
Subunits: x * 51800, calculated [Thermothielavioides terrestris]
Molecular weight: 51800 Da (x * 51800, calculated) [Thermothielavioides terrestris]
pH optimum: 5 [Thermothielavioides terrestris]
Temperature optimum: 55 °C [Thermothielavioides terrestris]
pH stability: 3-10 [Thermothielavioides terrestris]
Thermal stability: 50 °C (24 h, 85% residual activtiy) [Thermothielavioides terrestris]; 60 °C (30 min, complete loss of activity) [Thermothielavioides terrestris]
Cloning: expression in Pichia pastoris [Thermothielavioides terrestris]
Application: degradation (enzyme works synergistically with the commercial enzyme cocktail Cellic R CTec2 to enhance saccharification by 39% when added to a reaction mixture containing 0.25% alkaline pretreated oil palm empty fruit bunch) [Thermothielavioides terrestris]

Kostylev, M.; Alahuhta, M.; Chen, M.; Brunecky, R.; Himmel, M.E.; Lunin, V.V.; Brady, J.; Wilson, D.B. Cel48A from Thermobifida fusca: structure and site directed mutagenesis of key residues (2014), Biotechnol. Bioeng., 111, 664-673.
Organisms: Thermobifida fusca
Substrates and products: bacterial cellulose + H2O -> cellobiose + cellotriose (product: no release of D-.glucose is observed); phosphoric acid-swollen cellulose + H2O -> cellobiose + cellotriose (product: no release of D-.glucose is observed)
Variants: F195A (mutagenesis of active site tunnel residues, moderate reduction in activity); W313A (residue is important for processivity on bacterial cellulose); W315A (residue is important for processivity on bacterial cellulose); Y213A (mutagenesis of active site tunnel residues, moderate reduction in activity); Y213A/S311A (mutagenesis of active site tunnel residues, moderate reduction in activity); Y213A/W313A (mutagenesis of active site tunnel residues, moderate reduction in activity); Y97A (mutagenesis of active site tunnel residues, moderate reduction in activity)
Crystal structure: mutant D224N, to 1.6 A resolution. There is one molecule in the asymmetric unit in complex with a cellobiose and a cellohexaose molecule. The active site tunnel entrance is enriched in aromatic residues. Only the aromatic residues located around the tunnel entrance appear to be important for the ability of Cel48A to access individual cellulose chains on bacterial cellulose

Olsen, J.P.; Alasepp, K.; Kari, J.; Cruys-Bagger, N.; Borch, K.; Westh, P. Mechanism of product inhibition for cellobiohydrolase Cel7A during hydrolysis of insoluble cellulose (2016), Biotechnol. Bioeng., 113, 1178-1186.
Organisms: Trichoderma reesei, Trichoderma reesei QM6a
Substrates and products: 4-nitrophenyl beta-D-lactoside + H2O -> 4-nitrophenol + D-lactose [Trichoderma reesei, Trichoderma reesei QM6a]; avicel + H2O -> ? [Trichoderma reesei, Trichoderma reesei QM6a]
Inhibitors (-): cellobiose (competitive with respect to 4-nitrophenyl beta-D-lactoside, noncompetitive with respect to avicel) [Trichoderma reesei]
Ki: 0.0187 mM for cellobiose (pH 5.0, 25°C) [Trichoderma reesei]
KM: for Avicel (Km-value 1.8 g/l, pH 5, 25°C) [Trichoderma reesei]; 0.7 mM for 4-nitrophenyl beta-D-lactoside (pH 5, 25°C) [Trichoderma reesei]

Dotsenko, A.S.; Gusakov, A.V.; Volkov, P.V.; Rozhkova, A.M.; Sinitsyn, A.P. N-linked glycosylation of recombinant cellobiohydrolase I (Cel7A) from Penicillium verruculosum and its effect on the enzyme activity (2016), Biotechnol. Bioeng., 113, 283-291.
Organisms: Talaromyces verruculosus
Substrates and products: 4-nitrophenyl beta-D-lactoside + H2O -> 4-nitrophenol + D-lactose; avicel + H2O -> cellobiose; beta-glucan + H2O -> ?; no substrates: carboxymethyl cellulose, 4-nitrophenyl-beta-D-glucopyranoside and 4-nitrophenyl-beta-D-galactopyranoside
Specific activity: 0.028 µmol/min/mg (substrate 4-nitrophenyl beta-D-lactoside, wild-type, pH 5, 50°C); 0.036 µmol/min/mg (substrate 4-nitrophenyl beta-D-lactoside, mutant N194A, pH 5, 50°C); 0.038 µmol/min/mg (substrate 4-nitrophenyl beta-D-lactoside, mutant N45A, pH 5, 50°C); 0.039 µmol/min/mg (substrate 4-nitrophenyl beta-D-lactoside, mutant N388A, pH 5, 50°C); 0.041 µmol/min/mg (substrate beta-glucan, mutant N388A, pH 5, 50°C); 0.044 µmol/min/mg (substrate beta-glucan, mutant N194A, pH 5, 50°C); 0.047 µmol/min/mg (substrate beta-glucan, wild-type, pH 5, 50°C); 0.117 µmol/min/mg (substrate beta-glucan, mutant N45A, pH 5, 50°C); 0.17 µmol/min/mg (substrate avicel, mutant N194A, pH 5, 40°C); 0.19 µmol/min/mg (substrate avicel, mutant N388A, pH 5, 40°C); 0.2 µmol/min/mg (substrate avicel, wild-type, pH 5, 40°C); 0.22 µmol/min/mg (substrate avicel, mutant N45A, pH 5, 40°C)
Post-translational modification: glycoprotein (sequence shows four potential N-glycosylation sites at the catalytic module: Asn45, Asn194, Asn388, and Asn430. The N-linked glycans represent variable high-mannose oligosaccharides and the products of their sequential enzymatic trimming, according to the formula (Man)0-13(GlcNAc)2, or a single GlcNAc residue. Mutations in the glycosylation sites have no notable effect on pH-optimum of activity and enzyme thermostability but influence both the enzyme adsorption ability on Avicel and its activity against natural and synthetic substrates)
Variants: N194A (mutation in glycosylation site, has no notable effect on pH-optimum of activity and enzyme thermostability, leads to decrease in substrate digestion rates); N388A (mutation in glycosylation site, has no notable effect on pH-optimum of activity and enzyme thermostability, leads to decrease in substrate digestion rates); N430A (expression of N430A mutant could not be achieved); N45A (mutation in glycosylation site, has no notable effect on pH-optimum of activity and enzyme thermostability, but leads to a significant increase in the rate of avicel and milled aspen wood hydrolysis)
Crystal structure: 3D structural modeling of the Cel7A catalytic module with N-linked glucans attached to Asn45, Asn194, and Asn388 glycosylation sites. Residue Asn45 is located near the entrance to the enzyme active site tunnel, while the two other N-glycosylation sites are located on the loops forming the tunnel, Asn194 being closer to the entrance and Asn388 being closer to the exit of the tunnel
Cloning: expression in Penicillium canescens PCA10

Xin, D.; Ge, X.; Sun, Z.; Viikari, L.; Zhang, J. Competitive inhibition of cellobiohydrolase I by manno-oligosaccharides (2015), Enzyme Microb. Technol., 68, 62-68.
Organisms: Thermoascus aurantiacus
Substrates and products: 4-nitrophenyl beta-D-cellobioside + H2O -> 4-nitrophenol + D-cellobiose
Inhibitors (-): mannobiose (competitive); Mannotetraose (competitive); Mannotriose (competitive)
KM: 0.67 mM for 4-nitrophenyl beta-D-cellobioside (pH 5.0, 50°C); 0.76 mM for 4-nitrophenyl beta-D-cellobioside (pH 5.0, 50°C, presence of 1 mM mannotetraose); 0.81 mM for 4-nitrophenyl beta-D-cellobioside (pH 5.0, 50°C, presence of 1 mM mannotriose); 0.87 mM for 4-nitrophenyl beta-D-cellobioside (pH 5.0, 50°C, presence of 1 mM mannobiose); 1.02 mM for 4-nitrophenyl beta-D-cellobioside (pH 5.0, 50°C, presence of 2 mM mannobiose)
Application: degradation (commercial cellulases contain mannan hydrolysing enzymes. Addition of 10 mg/ml mannan reduces the glucose yield of avicel (at 20 g/l) from 40.1 to 24.3%. The inhibitory effect is at least partly attributed to the inhibition of Cel7A(CBHI), but not on beta-glucosidase)

Smith, M.A.; Rentmeister, A.; Snow, C.D.; Wu, T.; Farrow, M.F.; Mingardon, F.; Arnold, F.H. A diverse set of family 48 bacterial glycoside hydrolase cellulases created by structure-guided recombination (2012), FEBS J., 279, 4453-4465.
Organisms: Acetivibrio thermocellus, Acetivibrio thermocellus DSM 1237, Thermoclostridium stercorarium, Thermoclostridium stercorarium DSM 8532
Cloning: expression in Escherichia coli [Acetivibrio thermocellus, Thermoclostridium stercorarium]
Application: biotechnology (recombination of the catalytic domains of three glycoside hydrolase family 48 bacterial cellulases (Cel48), i.e. Clostridium cellulolyticum CelF, Clostridium stercorarium CelY, and Clostridium thermocellum CelS, to create a diverse library of Cel48 enzymes with an average of 106 mutations from the closest native enzyme. The library is based on the Clostridium thermocellum CelS architecture, which consists of a 70-kDa catalytic domain connected to the organism's respective dockerin domain. Large variations in properties such as the functional temperature range, stability, and specific activity on crystalline cellulose are found. Functional status and stability are predictable from simple linear models of the sequence-property data. Recombined protein fragments contribute additively to these properties in a given chimera) [Thermoclostridium stercorarium]; biotechnology (recombination of the catalytic domains of three glycoside hydrolase family 48 bacterial cellulases (Cel48), i.e. Clostridium cellulolyticum CelF, Clostridium stercorarium CelY, and Clostridium thermocellum CelS, to create a diverse library of Cel48 enzymes with an average of 106 mutations from the closest native enzyme. The library is based on the Clostridium thermocellum CelS architecture, which consists of a 70-kDa catalytic domain connected to the organism's respective dockerin domain. Two of the most stabilizing blocks are predicted to be from the parent CelS at blocks located in the C-terminus of the catalytic domain, close to where the dockerin attaches. Two of the highly stable chimeras also hydrolyze more cellulose than the most active parental enzyme) [Acetivibrio thermocellus]

Haddad Momeni, M.; Ubhayasekera, W.; Sandgren, M.; Stahlberg, J.; Hansson, H. Structural insights into the inhibition of cellobiohydrolase Cel7A by xylo-oligosaccharides (2015), FEBS J., 282, 2167-2177.
Organisms: Trichoderma reesei, Trichoderma reesei QM6a
Substrates and products: 4-nitrophenyl lactoside + H2O -> 4-nitrophenol + lactose [Trichoderma reesei, Trichoderma reesei QM6a]
Inhibitors (-): birchwood xylan (mixed inhibition) [Trichoderma reesei]; xylose, Ki value above 1 mM [Trichoderma reesei]; xylobiose (mixed inhibition) [Trichoderma reesei]; xylopentaose (mixed inhibition) [Trichoderma reesei]; xylotriose (mixed inhibition) [Trichoderma reesei]
Ki: for birchwood xylan (Kic 0.093 g/l, Kiu 0.18 g/l, pH 5.0, 37°C) [Trichoderma reesei]; 0.0097 mM for xylobiose (Kic, pH 5.0, 37°C) [Trichoderma reesei]; 0.014 mM for xylopentaose (Kic, pH 5.0, 37°C) [Trichoderma reesei]; 0.026 mM for xylopentaose (Kiu, pH 5.0, 37°C) [Trichoderma reesei]; 0.029 mM for xylotriose (Kic, pH 5.0, 37°C) [Trichoderma reesei]; 0.056 mM for xylotriose (Kiu, pH 5.0, 37°C) [Trichoderma reesei]; 0.067 mM for xylobiose (Kiu, pH 5.0, 37°C) [Trichoderma reesei]
KM: 0.0016 mM for 4-nitrophenyl lactoside (pH 5.0, 37°C) [Trichoderma reesei]
Crystal structure: structures in complex with xylotriose, xylotetraose and xylopentaose reveal a predominant binding mode at the entrance of the substrate-binding tunnel of the enzyme, in which each xylose residue is shifted about 2.4 A towards the catalytic center compared with binding of cellooligosaccharides. Partial occupancy of two consecutive xylose residues at subsites -2 and -1 suggests an alternative binding mode for xylooligosaccharides in the vicinity of the catalytic center [Trichoderma reesei]

Borisova, A.S.; Eneyskaya, E.V.; Bobrov, K.S.; Jana, S.; Logachev, A.; Polev, D.E.; Lapidus, A.L.; Ibatullin, F.M.; Saleem, U.; Sandgren, M.; Payne, C.M.; Kulminskaya, A.A.; Stahlberg, J. Sequencing, biochemical characterization, crystal structure and molecular dynamics of cellobiohydrolase Cel7A from Geotrichum candidum 3C (2015), FEBS J., 282, 4515-4537.
Organisms: Geotrichum candidum, Geotrichum candidum 3C
Substrates and products: 2-chloro-4-nitrophenyl beta-D-cellobioside + H2O -> 2-chloro-4-nitrophenol + D-cellobiose [Geotrichum candidum, Geotrichum candidum 3C]; 4-nitrophenyl beta-D-cellobioside -> 4-nitrophenol + D-cellobiose [Geotrichum candidum, Geotrichum candidum 3C]; 4-nitrophenyl beta-D-lactoside -> 4-nitrophenol + beta-D-lactose [Geotrichum candidum]; avicel + H2O -> cellobiose + ? [Geotrichum candidum, Geotrichum candidum 3C]; bacterial cellulose + H2O -> cellobiose + ? [Geotrichum candidum]; carboxymethyl cellulose + H2O -> cellobiose + ? [Geotrichum candidum, Geotrichum candidum 3C]; lichenan + H2O -> cellobiose + ? [Geotrichum candidum]; microcrystalline cellulose + H2O -> cellobiose + ? [Geotrichum candidum]; no substrate: beechwood xylan [Geotrichum candidum, Geotrichum candidum 3C]; phosphoric acid swollen cellulose + H2O -> cellobiose + ? [Geotrichum candidum]
Inhibitors (-): cellobiose [Geotrichum candidum]
Ki: 0.05 mM for cellobiose (catalyticdomain, pH 5.0, 37°C) [Geotrichum candidum]
KM: 0.84 mM for 2-chloro-4-nitrophenyl beta-D-cellobioside (catalyticdomain, pH 5.0, 37°C) [Geotrichum candidum]; 0.85 mM for 4-nitrophenyl beta-D-cellobioside (catalyticdomain, pH 5.0, 37°C) [Geotrichum candidum]; 1.07 mM for 4-nitrophenyl beta-D-lactoside (catalyticdomain, pH 5.0, 37°C) [Geotrichum candidum]
kcat: 0.1 s-1 for 4-nitrophenyl beta-D-cellobioside (catalyticdomain, pH 5.0, 37°C) [Geotrichum candidum]; 0.11 s-1 for 2-chloro-4-nitrophenyl beta-D-cellobioside (catalyticdomain, pH 5.0, 37°C) [Geotrichum candidum]; 0.19 s-1 for 4-nitrophenyl beta-D-lactoside (catalyticdomain, pH 5.0, 37°C) [Geotrichum candidum]
kcat/KM: 0.118 mM-1 s-1 for 4-nitrophenyl beta-D-cellobioside (catalyticdomain, pH 5.0, 37°C) [Geotrichum candidum]; 0.131 mM-1 s-1 for 2-chloro-4-nitrophenyl beta-D-cellobioside (catalyticdomain, pH 5.0, 37°C) [Geotrichum candidum]; 0.178 mM-1 s-1 for 4-nitrophenyl beta-D-lactoside (catalyticdomain, pH 5.0, 37°C) [Geotrichum candidum]
Specific activity: 1860 µmol/min/mg (substrate carboxymethyl cellulose, pH 5.0, 37°C) [Geotrichum candidum]; 1910 µmol/min/mg (substrate lichenan, pH 5.0, 37°C) [Geotrichum candidum]; 2150 µmol/min/mg (substrate avicel, pH 5.0, 37°C) [Geotrichum candidum]; 40000 µmol/min/mg (substrate bacterial cellulose, pH 5.0, 37°C) [Geotrichum candidum]; 275000 µmol/min/mg (substrate phosphoric acid swollen cellulose, pH 5.0, 37°C) [Geotrichum candidum]
Localisation: extracellular [Geotrichum candidum]
Post-translational modification: glycoprotein (the crystal structures show attached N-glycans at two of the predicted N-glycosylation sites (Asn57 and Asn206) and also at Asn432 near the C terminus of the catalytic domain. O-glycosylation at Ser196 is indicated by electron density, on a loop where the glycan probably influences loop contacts across the active site and interactions with the cellulose surface) [Geotrichum candidum]; proteolytic modification (the encoded preprotein consists of 535 amino acids, divided into a 17-residue signal peptide followed by a GH7 catalytic module of about 436 residues, a Ser/Thr-rich linker region of about 47 residues, and finally a C-terminal CBM1 of about 35 residues) [Geotrichum candidum]
Subunits: x * 75000, full-length enzyme, x * 46000, catalytic domain, SDS-PAGE [Geotrichum candidum]
Molecular weight: 46000 Da (x * 75000, full-length enzyme, x * 46000, catalytic domain, SDS-PAGE) [Geotrichum candidum]; 75000 Da (x * 75000, full-length enzyme, x * 46000, catalytic domain, SDS-PAGE) [Geotrichum candidum]
pH optimum: 5 [Geotrichum candidum]
pH range: 4-6.5 (more than 85% of maximum activity) [Geotrichum candidum]
Temperature optimum: 50 °C [Geotrichum candidum]
pH stability: 4-7 (24 h, 37°C, stable) [Geotrichum candidum]
Thermal stability: 60 °C (1 h, 45% residual activity) [Geotrichum candidum]
Crystal structure: structures, with and without bound thio-oligosaccharides, show conformational diversity of tunnel-enclosing loops, including a form with partial tunnel collapse at subsite -4 [Geotrichum candidum]

Shibafuji, Y.; Nakamura, A.; Uchihashi, T.; Sugimoto, N.; Fukuda, S.; Watanabe, H.; Samejima, M.; Ando, T.; Noji, H.; Koivula, A.; Igarashi, K.; Iino, R. Single-molecule imaging analysis of elementary reaction steps of Trichoderma reesei cellobiohydrolase I (Cel7A) hydrolyzing crystalline cellulose Ialpha and IIII (2014), J. Biol. Chem., 289, 14056-14065.
Organisms: Trichoderma reesei, Trichoderma reesei QM6a
Substrates and products: cellulose Ialpha + H2O -> cellobiose + ? (different susceptibilities of cellulose Ialpha and IIII are highly dependent on enzyme concentration, and at nanomolar enzyme concentration, Cel7A shows similar rates of hydrolysis against cellulose Ialpha and IIII. At picomolar enzyme concentration, Cel7A displays similar binding and dissociation rate constants for cellulose Ialpha and IIII and similar fractions of productive binding. Once productively bound, Cel7A processively hydrolyzes and moves along cellulose Ialpha and IIII with similar translational rates) [Trichoderma reesei, Trichoderma reesei QM6a]; cellulose IIII + H2O -> cellobiose + ? (different susceptibilities of cellulose Ialpha and IIII are highly dependent on enzyme concentration, and at nanomolar enzyme concentration, Cel7A shows similar rates of hydrolysis against cellulose Ialpha and IIII. At picomolar enzyme concentration, Cel7A displays similar binding and dissociation rate constants for cellulose Ialpha and IIII and similar fractions of productive binding. Once productively bound, Cel7A processively hydrolyzes and moves along cellulose Ialpha and IIII with similar translational rates) [Trichoderma reesei, Trichoderma reesei QM6a]
Variants: S128C (mutant generated for single-molecule fluorescence imaging analysis, shows hydrolysis activity comparable with those of the wild-type against cellulose Ialpha and IIII and similar dependence on the enzyme concentration) [Trichoderma reesei]

Sorensen, T.H.; Cruys-Bagger, N.; Windahl, M.S.; Badino, S.F.; Borch, K.; Westh, P. Temperature effects on kinetic parameters and substrate affinity of Cel7A cellobiohydrolases (2015), J. Biol. Chem., 290, 22193-22202.
Organisms: Rasamsonia emersonii, Trichoderma reesei, Trichoderma reesei QM6a
Substrates and products: avicel + H2O -> cellobiose + ? [Trichoderma reesei, Rasamsonia emersonii, Trichoderma reesei QM6a]
KM: for Avicel (Km value of the full-length enzyme increases from 2.8 g/l, pH 5.0, 10°C, to 19 g/l, pH 5.0, 50°C) [Trichoderma reesei]; for Avicel (Km value of the full-length enzyme increases from 2.8 g/l, pH 5.0, 10°C, to 29 g/l, pH 5.0, 50°C) [Rasamsonia emersonii]; for Avicel (Km value of the isolated catalytic domain increases from 4.9 g/l, pH 5.0, 10°C, to 76 g/l, pH 5.0, 50°C) [Rasamsonia emersonii]; for Avicel (Km value of the isolated catalytic domain increases from 7.1 g/l, pH 5.0, 10°C, to 122 g/l, pH 5.0, 50°C) [Trichoderma reesei]
Variants: the carbohydrate-binding module has a dual effect on the activity, it diminishes the tendency of heat-induced desorption, but also has a pronounced negative effect on the maximal rate, which was 2fold larger in variants without carbohydrate-binding module throughout the investigated temperature range. Although the carbohydrate-binding module is beneficial for affinity it slows down the catalytic process [Trichoderma reesei, Rasamsonia emersonii]
Temperature range: the maximal rate increases strongly with temperature, whereas the affinity for the insoluble substrate decreases, and as a result, the effect of temperature depends strongly on the substrate load. Temperature has little or no effect on the hydrolytic rate in dilute substrate suspensions, whereas strong temperature activation is observed at saturating substrate loads [Trichoderma reesei, Rasamsonia emersonii]

Enzyme: EC 3.2.1.176: cellulose 1,4-beta-cellobiosidase (reducing end).
Momeni 2014, Protein: CBH-1 (P15828)
Momeni 2014, Names used: CBH-1; Cel7A; exoglucanase-1
Tsai 2015, Protein: exgS (O65986)
Tsai 2015, Names used: EgxS; exoglucanase S
Kallioinen 2014, Protein: cel7a (G0RVK1)
Hood 2014, Protein: cbh1 (P62694)
Hood 2014, Names used: CBH1
Kostylev 2014a, Protein: Tfu_1959 (Q47NH7)
Kostylev 2014a, Names used: Cel48A
Hobdey 2016a, Protein: DDB_G0268446 (Q55FE6) [Dictyostelium discoideum]; F0ZJZ1 [Dictyostelium purpureum]
Hobdey 2016a, Names used: Cel7A [Dictyostelium discoideum, Dictyostelium purpureum]; DDB0202233 [Dictyostelium discoideum]; DICPUDRAFT_151874 [Dictyostelium purpureum]
Woon 2016, Protein: THITE_62596 (G2QXZ9) [Thermothielavioides terrestris, Thermothielavioides terrestris ATCC 38088]
Woon 2016, Names used: Cbh7B [Thermothielavioides terrestris]; THITE_62596 [Thermothielavioides terrestris]
Kostylev 2014b, Protein: Tfu_1959 (Q47NH7)
Kostylev 2014b, Names used: Cel48A; Tfu_1959
Olsen 2016, Protein: cel7a (G0RVK1) [Trichoderma reesei, Trichoderma reesei QM6a]
Dotsenko 2016a, Names used: Cel7A
Xin 2015, Protein: cel7A (A7WNU2)
Xin 2015, Names used: CBHI; Cel7A
Smith 2012, Protein: celS (A3DH67) [Acetivibrio thermocellus, Acetivibrio thermocellus DSM 1237]; celY (P50900) [Thermoclostridium stercorarium, Thermoclostridium stercorarium DSM 8532]
Smith 2012, Names used: celS [Acetivibrio thermocellus]; CelY [Thermoclostridium stercorarium]
Haddad Momeni 2015, Protein: cel7a (G0RVK1) [Trichoderma reesei, Trichoderma reesei QM6a]
Borisova 2015, Protein: A0A088T0J9 [Geotrichum candidum, Geotrichum candidum 3C]
Shibafuji 2014, Protein: cel7a (G0RVK1) [Trichoderma reesei, Trichoderma reesei QM6a]
Sorensen 2015, Protein: cbh1 (Q8TFL9) [Rasamsonia emersonii]; cel7a (G0RVK1) [Trichoderma reesei, Trichoderma reesei QM6a]